Relations of Homo sapiens FAM131B in Comparative Toxicogenomics Database, through Pathway Commons
This database curates links between chemicals and genes. Its gene-to-gene pairs are inferred by rule, often only because both genes are linked to the same chemical, so the cited papers may not show a direct effect.

FAM131B has its expression controlled by NOG [PMID 27188386].
FAM131B is affected by 17beta-estradiol [PMID 31614463]; 2,2',4,4'-Tetrabromodiphenyl ether [PMID 23146750]; 3,3',4,4',5-pentachlorobiphenyl [PMID 23146750]; Copper [PMID 20971185]; N(alpha)-methyl-L-tryptophan [PMID 31054353]; Resveratrol [PMID 23557933]; S-(1,2-dichlorovinyl)-L-cysteine [PMID 35811015]; acrylamide [PMID 32763439]; all-trans-retinoic acid [PMID 21934132, 23724009]; benzo[a]pyrene [PMID 27901495, 30157460]; bisphenol A [PMID 23146750, 25181051, 30816183, 31129395, 32156529, 32528016]; calcitriol [PMID 21592394]; dorsomorphin [PMID 27188386]; folic acid [PMID 21867686]; lipopolysaccharide [PMID 35811015]; perfluorooctanoic acid [PMID 23146750]; phenylmercury acetate [PMID 26272509, 27188386]; testosterone [PMID 21592394]; trichostatin A [PMID 24935251, 26272509, 27188386]; valproic acid [PMID 19101580, 23179753, 25979313, 26272509, 27188386, 28001369 and 1 more].